Enzyme: STK3
Organism: Homo sapiens
Modification: phosphorylation
Protein name: Serine/threonine-protein kinase 3

Substrates and sites (the sources may list a subunit or partner of the modifying enzyme):
- ABL1: Thr735 [PhosphoSite, SIGNOR; PMID 18794806]; Thr754 [HPRD, PhosphoSite, phosphoELM]
- LATS1: Ser872 [KEA, PhosphoSite; PMID 15688006]; Ser909 [KEA, PhosphoSite, REACH, SIGNOR, Sparser, dbPTM, phosphoELM; PMID 15688006, 18328708, 22389451]; Thr967 [KEA, PhosphoSite; PMID 15688006]; Thr1012 [PhosphoSite]; Thr1060 [KEA, PhosphoSite; PMID 15688006]; Thr1079 [KEA, PhosphoSite, REACH, SIGNOR, Sparser, dbPTM, phosphoELM; PMID 15688006, 18328708, 22389451, 29970086, 30038061]
- LATS2: Ser872 [SIGNOR; PMID 21808241, 23431053]; Thr1041 [REACH, SIGNOR, Sparser; PMID 21808241, 21832154, 23431053, 26898830]
- MAP1LC3B: Thr50 [PhosphoSite, Sparser; PMID 33577797]
- MOB1A: Thr12 [PhosphoSite, SIGNOR, Sparser; PMID 21808241, 23431053, 30038061]; Thr35 [PhosphoSite, SIGNOR, Sparser; PMID 21808241, 23431053, 30038061]; Thr74 [PhosphoSite, RLIMS-P, SIGNOR, Sparser, dbPTM; PMID 18362890]
- MOB1B: Thr12 [PhosphoSite, SIGNOR; PMID 21808241, 23431053]; Thr35 [PhosphoSite, SIGNOR; PMID 21808241, 23431053]; Thr40 [HPRD, PhosphoSite]; Thr74 [PhosphoSite, REACH, RLIMS-P, Sparser; PMID 19919647]; Thr79 [PhosphoSite]
- NEK2: Ser356 [PhosphoSite, REACH, Sparser, dbPTM; PMID 33280275, 17197699, 21076410]; Ser365 [PhosphoSite, REACH, Sparser, dbPTM, phosphoELM; PMID 33280275, 21076410]; Ser406 [PhosphoSite, dbPTM; PMID 21076410]; Ser438 [PhosphoSite, REACH, SIGNOR, Sparser, dbPTM; PMID 21076410, 33280275]
- NR3C1: Thr562 [PhosphoSite]; Thr668 [PhosphoSite]; Ser682 [PhosphoSite]; Ser746 [PhosphoSite]
- PIK3CA: Thr1061 [SIGNOR; PMID 38060450]
- PRKCA: Ser226 [PhosphoSite, REACH, SIGNOR, Sparser; PMID 26414765]; Thr228 [PhosphoSite, REACH, SIGNOR, Sparser; PMID 26414765]
- RCC1: Ser2 [SIGNOR; PMID 19559616]; Ser11 [SIGNOR; PMID 19559616]
- SAV1: Thr26 [HPRD, PhosphoSite]; Ser27 [PhosphoSite]; Ser36 [PhosphoSite]; Ser269 [PhosphoSite]
- STAT3: Thr622 [SIGNOR; PMID 35722967]
- STK24: Thr190 [KEA; PMID 17046825]
- STK3: Thr180 [HPRD, KEA, PhosphoSite, REACH, RLIMS-P, SIGNOR; PMID 12554736, 20231902, 22590567, 25607644, 29063833]; Thr208 [HPRD, PhosphoSite, phosphoELM]; Thr378 [PhosphoSite, REACH; PMID 29063833]
- STK38L: Thr442 [KEA; PMID 15037617]
- YAP1: Ser127 [HPRD, PhosphoSite, phosphoELM]